ModelSEED biochemistry: compounds

[PQQ precursor protein] (cpd42770): reaction: S-Adenosyl-L-methionine + [PQQ precursor protein] <=> L-Methionine + H+ + 5'-Deoxyadenosine + E-Y cross-linked-[PQQ precursor protein] (rxn54169)
E-Y cross-linked-[PQQ precursor protein] (cpd42771): reaction: S-Adenosyl-L-methionine + [PQQ precursor protein] <=> L-Methionine + H+ + 5'-Deoxyadenosine + E-Y cross-linked-[PQQ precursor protein] (rxn54169)
2-thiocytidine(32) in tRNA (cpd42776): reaction: ATP + Donor-H2 + cytidine(32) in tRNA + S-sulfanyl-L-cysteinyl-[cysteine desulfurase] <=> PPi + AMP + H+ + Sulfur-Acceptors + L-cysteinyl-[cysteine desulfurase] + 2-thiocytidine(32) in tRNA (rxn54208)
L-arginyl-[ribosomal protein eS6] (cpd42777): reaction: O2 + 2-Oxoglutarate + L-arginyl-[ribosomal protein eS6] <=> CO2 + Succinate + (3R)-3-hydroxy-L-arginyl-[ribosomal protein eS6] (rxn54234)
(3R)-3-hydroxy-L-arginyl-[ribosomal protein eS6] (cpd42778): reaction: O2 + 2-Oxoglutarate + L-arginyl-[ribosomal protein eS6] <=> CO2 + Succinate + (3R)-3-hydroxy-L-arginyl-[ribosomal protein eS6] (rxn54234)
L-arginyl-[RCC1 domain-containing protein] (cpd42779): reaction: O2 + 2-Oxoglutarate + L-arginyl-[RCC1 domain-containing protein] <=> CO2 + Succinate + (3R)-3-hydroxy-L-arginyl-[RCC1 domain-containing protein] (rxn54235)
(3R)-3-hydroxy-L-arginyl-[RCC1 domain-containing protein] (cpd42780): reaction: O2 + 2-Oxoglutarate + L-arginyl-[RCC1 domain-containing protein] <=> CO2 + Succinate + (3R)-3-hydroxy-L-arginyl-[RCC1 domain-containing protein] (rxn54235)
N-terminal L-aspartyl-L-aspartyl-L-aspartyl-[protein] (cpd42789): reaction: Acetyl-CoA + N-terminal L-aspartyl-L-aspartyl-L-aspartyl-[protein] <=> CoA + H+ + N-terminal N-acetyl-L-aspartyl-L-aspartyl-L-aspartyl-[protein] (rxn54274)
N-terminal N-acetyl-L-aspartyl-L-aspartyl-L-aspartyl-[protein] (cpd42790): reaction: Acetyl-CoA + N-terminal L-aspartyl-L-aspartyl-L-aspartyl-[protein] <=> CoA + H+ + N-terminal N-acetyl-L-aspartyl-L-aspartyl-L-aspartyl-[protein] (rxn54274)
N-terminal L-glutamyl-L-glutamyl-L-glutamyl-[protein] (cpd42791): reaction: Acetyl-CoA + N-terminal L-glutamyl-L-glutamyl-L-glutamyl-[protein] <=> CoA + H+ + N-terminal N-acetyl-L-glutamyl-L-glutamyl-L-glutamyl-[protein] (rxn54273)
N-terminal N-acetyl-L-glutamyl-L-glutamyl-L-glutamyl-[protein] (cpd42792): reaction: Acetyl-CoA + N-terminal L-glutamyl-L-glutamyl-L-glutamyl-[protein] <=> CoA + H+ + N-terminal N-acetyl-L-glutamyl-L-glutamyl-L-glutamyl-[protein] (rxn54273)
N-terminal L-(Asp/Glu)3-[protein] (cpd42793): reaction: Acetyl-CoA + N-terminal L-(Asp/Glu)3-[protein] <=> CoA + H+ + N-terminal N-acetyl-L-(Asp/Glu)3-[protein] (rxn54272)
N-terminal N-acetyl-L-(Asp/Glu)3-[protein] (cpd42794): reaction: Acetyl-CoA + N-terminal L-(Asp/Glu)3-[protein] <=> CoA + H+ + N-terminal N-acetyl-L-(Asp/Glu)3-[protein] (rxn54272)
N(5)-methyl-L-glutaminyl-[protein] (cpd42797): reaction: S-Adenosyl-L-methionine + L-glutaminyl-[protein] <=> S-Adenosyl-homocysteine + H+ + N(5)-methyl-L-glutaminyl-[protein] (rxn54293)
3-hydroxy-L-aspartyl-[protein] (cpd42805): reaction: O2 + 2-Oxoglutarate + L-aspartyl-[protein] <=> CO2 + Succinate + 3-hydroxy-L-aspartyl-[protein] (rxn48687)
a 2,3-saturated meromycolyl-[ACP] (cpd42807): reaction: NAD + a 2,3-saturated meromycolyl-[ACP] <=> NADH + H+ + Trans-Delta2-meromycolyl-ACP (rxn54347)
[PrdC protein]-Se-L-selenocysteinyl-S-L-cysteine (cpd42808): reaction: 5-Aminopentanoate + [PrdC protein]-Se-L-selenocysteinyl-S-L-cysteine <=> D-Proline + [PrdC protein]-L-selenocysteine/L-cysteine (rxn48778)
[PrdC protein]-L-selenocysteine/L-cysteine (cpd42809): reaction: 5-Aminopentanoate + [PrdC protein]-Se-L-selenocysteinyl-S-L-cysteine <=> D-Proline + [PrdC protein]-L-selenocysteine/L-cysteine (rxn48778)
C32-carboxyphthiodiolenone-[(phenol)carboxyphthiodiolenone synthase] (cpd42811): reaction: 5 NADPH + 10 H+ + 3 Malonyl-CoA + 2 D-methylmalonyl-CoA + icosanoyl-[(phenol)carboxyphthiodiolenone synthase] <=> 2 H2O + 5 NADP + 5 CoA + 5 CO2 + C32-carboxyphthiodiolenone-[(phenol)carboxyphthiodiolenone synthase] (rxn54349)
C34-carboxyphthiodiolenone-[(phenol)carboxyphthiodiolenone synthase] (cpd42813): reaction: 5 NADPH + 10 H+ + 3 Malonyl-CoA + 2 D-methylmalonyl-CoA + docosanoyl-[(phenol)carboxyphthiodiolenone synthase] <=> 2 H2O + 5 NADP + 5 CoA + 5 CO2 + C34-carboxyphthiodiolenone-[(phenol)carboxyphthiodiolenone synthase] (rxn54350)
C35-(phenol)carboxyphthiodiolenone-[(phenol)carboxyphthiodiolenone synthase] (cpd42814): reaction: 5 NADPH + 10 H+ + 3 Malonyl-CoA + 2 D-methylmalonyl-CoA + 17-(4-hydroxyphenyl)heptadecanoyl-[(phenol)carboxyphthiodiolenone synthase] <=> 2 H2O + 5 NADP + 5 CoA + 5 CO2 + C35-(phenol)carboxyphthiodiolenone-[(phenol)carboxyphthiodiolenone synthase] (rxn54351)
C37-(phenol)carboxyphthiodiolenone-[(phenol)carboxyphthiodiolenone synthase] (cpd42815): reaction: 5 NADPH + 10 H+ + 3 Malonyl-CoA + 2 D-methylmalonyl-CoA + 19-(4-hydroxyphenyl)nonadecanoyl-[(phenol)carboxyphthiodiolenone synthase] <=> 2 H2O + 5 NADP + 5 CoA + 5 CO2 + C37-(phenol)carboxyphthiodiolenone-[(phenol)carboxyphthiodiolenone synthase] (rxn54352)
3-O-[(D-ribitylphospho)2-3-N-acetyl-beta-D-galactosaminyl-(1->3)-N-acetyl-beta-D-glucosaminyl-(1->4)-O-6-phospho-alpha-D-mannosyl]-L-seryl-[protein] (cpd42816): reaction: UDP-xylose + 3-O-[(D-ribitylphospho)2-3-N-acetyl-beta-D-galactosaminyl-(1->3)-N-acetyl-beta-D-glucosaminyl-(1->4)-O-6-phospho-alpha-D-mannosyl]-L-seryl-[protein] <=> UDP + H+ + 3-O-[beta-D-xylosyl-(1->4)-(D-ribitylphospho)2-3-N-acetyl-beta-D-galactosaminyl-(1->3)-N-acetyl-beta-D-glucosaminyl-(1->4)-O-6-phospho-alpha-D-mannosyl]-L-seryl-[protein] (rxn48983)
3-O-[beta-D-xylosyl-(1->4)-(D-ribitylphospho)2-3-N-acetyl-beta-D-galactosaminyl-(1->3)-N-acetyl-beta-D-glucosaminyl-(1->4)-O-6-phospho-alpha-D-mannosyl]-L-seryl-[protein] (cpd42818): reaction: UDP-xylose + 3-O-[(D-ribitylphospho)2-3-N-acetyl-beta-D-galactosaminyl-(1->3)-N-acetyl-beta-D-glucosaminyl-(1->4)-O-6-phospho-alpha-D-mannosyl]-L-seryl-[protein] <=> UDP + H+ + 3-O-[beta-D-xylosyl-(1->4)-(D-ribitylphospho)2-3-N-acetyl-beta-D-galactosaminyl-(1->3)-N-acetyl-beta-D-glucosaminyl-(1->4)-O-6-phospho-alpha-D-mannosyl]-L-seryl-[protein] (rxn48983)
a 5'-end (N(7)-methyl 5'-triphosphoguanosine)-(N(6),2'-O-dimethyladenosine) in U6 snRNA (cpd42820): reaction: O2 + 2-Oxoglutarate + a 5'-end (N(7)-methyl 5'-triphosphoguanosine)-(N(6),2'-O-dimethyladenosine) in U6 snRNA <=> CO2 + Succinate + Formaldehyde + a 5'-end (N(7)-methyl 5'-triphosphoguanosine)-(2'-O-methyladenosine) in U6 snRNA (rxn54371)
a 5'-end (N(7)-methyl 5'-triphosphoguanosine)-(2'-O-methyladenosine) in U6 snRNA (cpd42821): reaction: O2 + 2-Oxoglutarate + a 5'-end (N(7)-methyl 5'-triphosphoguanosine)-(N(6),2'-O-dimethyladenosine) in U6 snRNA <=> CO2 + Succinate + Formaldehyde + a 5'-end (N(7)-methyl 5'-triphosphoguanosine)-(2'-O-methyladenosine) in U6 snRNA (rxn54371)
3-O-(5'-adenylyl)-L-seryl-[protein] (cpd42824): reaction: ATP + L-seryl-[protein] <=> PPi + 3-O-(5'-adenylyl)-L-seryl-[protein] (rxn54413)
4-hydroxy-L-lysyl-[protein] (cpd42825): reaction: O2 + 2-Oxoglutarate + L-lysyl-[protein] <=> CO2 + Succinate + 4-hydroxy-L-lysyl-[protein] (rxn54233)
[protein]-C-terminal glycine (cpd42832): reaction: NAD + [protein]-C-terminal glycine <=> Nicotinamide + [protein]-C-terminal O-(ADP-D-ribosyl)-glycine (rxn54440)
[protein]-C-terminal O-(ADP-D-ribosyl)-glycine (cpd42833): reaction: NAD + [protein]-C-terminal glycine <=> Nicotinamide + [protein]-C-terminal O-(ADP-D-ribosyl)-glycine (rxn54440)
(3S)-3-hydroxy-L-lysyl-[protein] (cpd42834): reaction: O2 + 2-Oxoglutarate + L-lysyl-[protein] <=> CO2 + Succinate + (3S)-3-hydroxy-L-lysyl-[protein] (rxn54232)
(5S)-5-hydroxy-L-lysyl-[protein] (cpd42839): reaction: O2 + 2-Oxoglutarate + L-lysyl-[protein] <=> CO2 + Succinate + (5S)-5-hydroxy-L-lysyl-[protein] (rxn54454)
an N(4)-acetylcytidine in mRNA (cpd42841): reaction: H2O + ATP + Acetyl-CoA + a cytidine in mRNA <=> ADP + Phosphate + CoA + H+ + an N(4)-acetylcytidine in mRNA (rxn54478)
adenosine in rRNA (cpd42845): reaction: S-Adenosyl-L-methionine + adenosine in rRNA <=> S-Adenosyl-homocysteine + H+ + N(6)-methyladenosine in rRNA (rxn54537)
N(6)-methyladenosine in rRNA (cpd42846): reaction: S-Adenosyl-L-methionine + adenosine in rRNA <=> S-Adenosyl-homocysteine + H+ + N(6)-methyladenosine in rRNA (rxn54537)
(2R)-2-(4-aminophenyl)-L-seryl-[peptidyl-carrier protein] (cpd42850): reaction: O2 + Donor-H2 + 4-amino-L-phenylalanyl-[peptidyl-carrier protein] <=> H2O + Sulfur-Acceptors + (2R)-2-(4-aminophenyl)-L-seryl-[peptidyl-carrier protein] (rxn49496)
C40-phthioceranyl-[(hydroxy)phthioceranic acid synthase] (cpd42852): reaction: 16 NADPH + 24 H+ + 8 D-methylmalonyl-CoA + hexadecanoyl-[(hydroxy)phthioceranic acid synthase] <=> 8 H2O + 16 NADP + 8 CoA + 8 CO2 + C40-phthioceranyl-[(hydroxy)phthioceranic acid synthase] (rxn54572)
C37-phthioceranyl-[(hydroxy)phthioceranic acid synthase] (cpd42853): reaction: 14 NADPH + 21 H+ + 7 D-methylmalonyl-CoA + hexadecanoyl-[(hydroxy)phthioceranic acid synthase] <=> 7 H2O + 14 NADP + 7 CoA + 7 CO2 + C37-phthioceranyl-[(hydroxy)phthioceranic acid synthase] (rxn54573)
a ribonucleotide in RNA (cpd42854): reaction: S-Adenosyl-L-methionine + a ribonucleotide in RNA <=> S-Adenosyl-homocysteine + H+ + a 2'-O-methylribonucleotide in RNA (rxn54581)
a 2'-O-methylribonucleotide in RNA (cpd42855): reaction: S-Adenosyl-L-methionine + a ribonucleotide in RNA <=> S-Adenosyl-homocysteine + H+ + a 2'-O-methylribonucleotide in RNA (rxn54581)
(2S,3R)-3-geranyl-2,3-dihydro-2,N(alpha)-cyclo-L-tryptophyl-[protein] (cpd42862): reaction: Geranyldiphosphate + L-tryptophyl-[protein] <=> PPi + (2S,3R)-3-geranyl-2,3-dihydro-2,N(alpha)-cyclo-L-tryptophyl-[protein] (rxn54670)
[protein]-C-terminal glycyl cholesterol ester (cpd42863): reaction: H+ + Cholesterol + glycyl-L-cysteinyl-[protein] <=> N-terminal L-cysteinyl-[protein] + [protein]-C-terminal glycyl cholesterol ester (rxn54673)
S-(2-succinyl)-L-cysteinyl-[protein] (cpd42864): reaction: Fumarate + L-cysteinyl-[protein] <=> S-(2-succinyl)-L-cysteinyl-[protein] (rxn54674)
9-O-10-oxo-(12Z)-octadecenoate L-aspartatyl ester-[protein] (cpd42865): reaction: H+ + 9S,10-epoxy-(10,12Z)-octadecadienoate + L-aspartyl-[protein] <=> 9-O-10-oxo-(12Z)-octadecenoate L-aspartatyl ester-[protein] (rxn54677)
glycyl-L-cysteinyl-[protein] (cpd42866): reaction: H+ + Cholesterol + glycyl-L-cysteinyl-[protein] <=> N-terminal L-cysteinyl-[protein] + [protein]-C-terminal glycyl cholesterol ester (rxn54673)
N-terminal N-hexadecanoyl-L-cysteinyl-[protein] (cpd42867): reaction: Palmitoyl-CoA + N-terminal L-cysteinyl-[protein] <=> CoA + H+ + N-terminal N-hexadecanoyl-L-cysteinyl-[protein] (rxn54678)
N-terminal L-cysteinyl-[protein]-C-terminal glycyl cholesterol ester (cpd42868): reaction: Palmitoyl-CoA + N-terminal L-cysteinyl-[protein]-C-terminal glycyl cholesterol ester <=> CoA + H+ + N-terminal N-hexadecanoyl-L-cysteinyl-[protein]-C-terminal glycyl cholesterol ester (rxn54688)
N-terminal N-hexadecanoyl-L-cysteinyl-[protein]-C-terminal glycyl cholesterol ester (cpd42869): reaction: Palmitoyl-CoA + N-terminal L-cysteinyl-[protein]-C-terminal glycyl cholesterol ester <=> CoA + H+ + N-terminal N-hexadecanoyl-L-cysteinyl-[protein]-C-terminal glycyl cholesterol ester (rxn54688)
S-tetradecanoyl-L-cysteinyl-[protein] (cpd42870): reaction: Myristoyl-CoA + L-cysteinyl-[protein] <=> CoA + S-tetradecanoyl-L-cysteinyl-[protein] (rxn54721)
S-octadecanoyl-L-cysteinyl-[protein] (cpd42871): reaction: strcoa + L-cysteinyl-[protein] <=> CoA + S-octadecanoyl-L-cysteinyl-[protein] (rxn54722)
S-(9Z-octadecenoyl)-L-cysteinyl-[protein] (cpd42872): reaction: Oleoyl-CoA + L-cysteinyl-[protein] <=> CoA + S-(9Z-octadecenoyl)-L-cysteinyl-[protein] (rxn54723)
S-(5Z,8Z,11Z,14Z-eicosatetraenoyl)-L-cysteinyl-[protein] (cpd42873): reaction: Arachidonyl-CoA + L-cysteinyl-[protein] <=> CoA + S-(5Z,8Z,11Z,14Z-eicosatetraenoyl)-L-cysteinyl-[protein] (rxn54724)